Pathway figure: The regulatory structure of the US, EU, and Japanese regulatory bodies as relevant to gene therapies
Paper: Regulatory Considerations for Gene Therapy Products in the US, EU, and Japan . Celine-Lea Halioua-Haubold, et al. Yale J Biol Med. 2017 Dec;90(4):683-693. PMC5733859, F1
Text mining of the figure suggests these Homo sapiens genes: SEMA6A, ETFA, MUC1, CAT, CRAT, GLYAT

Caption: The regulatory structure of the US, EU, and Japanese regulatory bodies as relevant to gene therapies. Unlike the FDA and MHLW, the EMA is not a completely centralized approval body – developers may pursue market approval also via the “national procedure” (single EU state application), “decentralized procedure” (concurrent application to multiple EU states) or “mutual recognition” (first via a single EU state, then centralized via the EMA). However, ATMPs including GTs are mandated to seek approval under the centralized EMA pathway, along with specific therapeutics of certain modalities and indications.
